Curated chemical-gene interactions, Comparative Toxicogenomics Database
Organism: Homo sapiens

The compound results in decreased activity of protein:
- PLA2G2A (PMID 11741884)

Compound: LY 311727 (MeSH C095553)
